Zinc chloride (JP18/USP)
KEGG drug D02058

## Properties
  Formula: ZnCl2
  Exact mass: 133.8668
  Mol weight: 136.28

## Efficacy
  Astringent, Dentin desensitizer

## Classification
  Anatomical Therapeutic Chemical (ATC) classification > B BLOOD AND BLOOD FORMING ORGANS > B05 BLOOD SUBSTITUTES AND PERFUSION SOLUTIONS > B05X I.V. SOLUTION ADDITIVES > B05XA Electrolyte solutions > B05XA12 Zinc chloride
  Risk category of Japanese OTC drugs > Third-class OTC drugs > Inorganic and organic chemicals > Zinc chloride
  Drugs listed in the Japanese Pharmacopoeia > Chemicals

## Comment
  ATC code: B05XA12
  Product: D02058<US>

## Cross-references
  CAS: 7646-85-7
  PubChem: 7849120
  NIKKAJI: J3.744C
